Reaction class: C4a-C5a:*-C6a:O4a+S2a-O5a+S2a
KEGG reaction class RC00620 (atom-type changes at the reaction centre, the different atoms and the matched atoms)

## Substrate-product pairs
- Oxalyl-CoA / Formyl-CoA

## Reactions
- Oxalyl-CoA <=> Formyl-CoA + CO2 (R01908)

## Pathways
- Glyoxylate and dicarboxylate metabolism (rn00630)
- Metabolic pathways (rn01100)

## Orthologs
- oxalyl-CoA decarboxylase [EC:4.1.1.8] (K01577)
